Targeting the Sonic hedgehog signaling pathway by compounds and derivatives from natural products
Targeting Sonic Hedgehog Signaling by Compounds and Derivatives from Natural Products. Yu-Chuen Huang, et al. Evid Based Complement Alternat Med. 2013;2013:748587. PMC3671665, F1

Targeting the Sonic hedgehog signaling pathway by compounds and derivatives from natural products. Circled numbers beside compound names indicate target Shh signaling proteins. Question marks indicate that the targeted protein is uncertain.

Automatic matches of the figure's words to Homo sapiens gene names (unchecked): SHH, PTCH1, SMO, GLI2, GLI1
Automatic matches of the figure's words to Mus musculus gene names (unchecked): Shh, Ptch1, Smo, Gli2, Gli1
